Glucuronide (cpd12241) in ModelSEED biochemistry

formula C6H8O7R, charge -1, mass 193.0; SMILES *O[C@@H]1O[C@H](C(=O)[O-])[C@@H](O)[C@H](O)[C@H]1O

Synonyms: O-beta-D-Glucuronoside; O-beta-D-glucuronoside; a beta-D-glucuronoside; beta-D-Glucuronide; beta-D-Glucuronoside

KEGG C03033; ChEBI 83411

Formed in:
- UDPglucuronate + A <=> UDP + Glucuronide (rxn05992, EC 2.4.1.17)
- UDPglucuronate + ROH <=> UDP + H+ + Glucuronide (rxn14014, EC 2.4.1.17)
- Alcohol + UDPglucuronate <=> UDP + H+ + Glucuronide (rxn55518)
Consumed in:
- H2O + Glucuronide <=> Alcohol + Glucuronate (rxn06005, EC 3.2.1.31)
- H2O + Glucuronide <=> Alcohol + beta-D-Glucuronic acid (rxn15210, EC 3.2.1.31)